Estradiol supplementation on the brain transcriptome of old rhesus macaques maintained on an obesogenic diet
Effects of estradiol supplementation on the brain transcriptome of old rhesus macaques maintained on an obesogenic diet. Rita Cervera-Juanes, et al. GeroScience. 2022 Feb;44(1):229-252. PMC8810962, F4

Differentially expressed genes within the GABA signaling pathway were downregulated in the amygdala. a GABA signaling pathway (Ingenuity Pathway Analysis) shows the differentially expressed genes (DEGs) between OvH and OvH-HT in the amygdala (AMG). Those genes that are upregulated are shown in pink and those that are downregulated in green with a pink circle. b A summary table of the DEGs showing the fold change (FC) and nominal and fdr p-values. c Boxplots representing the normalized counts for the DEGs between experimental groups, OvH (salmon) and OvH-HT (turquoise). The significance for each one of these genes is shown in b

Possible Homo sapiens genes, matched automatically to the figure's text: SLC32A1, GABRB1, GABRB3, GABRA2, GABRD, SLC6A11, GABRA3, GABRG2, UBQLN1, GABRA4, GABRB2, GABRQ
